13-hydroxy-9,11-octadecadienoic acid
Sus scrofa, Comparative Toxicogenomics Database, MeSH C024348

Effects on cell and tissue processes:
- [Bungarotoxins affects metabolic process] which results in increased abundance of 13-hydroxy-9,11-octadecadienoic acid, in Serum (PMID 34343594)
